EC 1.1.1.431: D-xylose reductase (NADPH)

Class: Oxidoreductases (EC 1.-.-.-) > Acting on the CH-OH group of donors (EC 1.1.-.-) > With NAD(+) or NADP(+) as acceptor (EC 1.1.1.-)
Reaction catalysed:
- xylitol + NADP(+) = D-xylose + NADPH + H(+)
Rhea reactions: xylitol + NADP(+) = D-xylose + NADPH + H(+) (RHEA:27445)
Comments:
- Xylose reductases catalyze the reduction of xylose to xylitol, the initial reaction in the fungal D-xylose degradation pathway.
- Most of the enzymes exhibit a strict requirement for NADPH (e.g. the enzymes from Saccharomyces cerevisiae, Aspergillus niger, Trichoderma reesei, Candida tropicalis, Saitozyma flava, and Candida intermedia).
- Some D-xylose reductases have dual cofactor specificity, though they still prefer NADPH to NADH (cf. EC 1.1.1.307).
- Very rarely the enzyme prefers NADH (cf. EC 1.1.1.430).
Pathways recorded on its proteins:
- Carbohydrate metabolism; D-xylose degradation (22)
- Carbohydrate degradation; L-arabinose degradation via L-arabinitol; D-xylulose 5-phosphate from L-arabinose (fungal route) (1)

Swiss-Prot proteins (23 in 22 organisms):
- Arthroderma otae (strain ATCC MYA-4605 / CBS 113480) (Microsporum canis): xyrA (C5FFQ7)
- Aspergillus clavatus (strain ATCC 1007 / CBS 513.65 / DSM 816 / NCTC 3887 / NRRL 1 / QM 1276 / 107): xyrA (A1CRI1)
- Aspergillus fischeri (strain ATCC 1020 / DSM 3700 / CBS 544.65 / FGSC A1164 / JCM 1740 / NRRL 181 / WB 181) (Neosartorya fischeri): xyrA (A1D4E3)
- Aspergillus flavus (strain ATCC 200026 / FGSC A1120 / IAM 13836 / NRRL 3357 / JCM 12722 / SRRC 167): xyrA (B8N195)
- Aspergillus fumigatus (strain ATCC MYA-4609 / CBS 101355 / FGSC A1100 / Af293) (Neosartorya fumigata): xyrA (Q4WJT9)
- Aspergillus fumigatus (strain CBS 144.89 / FGSC A1163 / CEA10) (Neosartorya fumigata): xyrA (B0XNR0)
- Aspergillus nidulans (strain FGSC A4 / ATCC 38163 / CBS 112.46 / NRRL 194 / M139) (Emericella nidulans): xyrA (Q5BGA7)
- Aspergillus niger: xyrA (Q9P8R5)
- Aspergillus niger (strain ATCC MYA-4892 / CBS 513.88 / FGSC A1513): xyrA (A2Q8B5)
- Aspergillus oryzae (strain ATCC 42149 / RIB 40) (Yellow koji mold): xyrA (Q2UKD0)
- Aspergillus terreus (strain NIH 2624 / FGSC A1156): xyrA (Q0CUL0)
- Candida boidinii (Yeast): XYL1 (Q8X195)
- Candida tenuis (Yeast) (Yamadazyma tenuis): XYL1 (O74237)
- Candida tropicalis (Yeast): xyrA (O13283), xyrB (P87039)
- Kluyveromyces lactis (strain ATCC 8585 / CBS 2359 / DSM 70799 / NBRC 1267 / NRRL Y-1140 / WM37) (Yeast) (Candida sphaerica): XYL1 (P49378)
- Lodderomyces parapsilosis (Yeast) (Candida parapsilosis): XYL1 (Q6Y0Z3)
- Meyerozyma guilliermondii (strain ATCC 6260 / CBS 566 / DSM 6381 / JCM 1539 / NBRC 10279 / NRRL Y-324) (Yeast) (Candida guilliermondii): XYL1 (O94735)
- Pachysolen tannophilus (Yeast): P78736
- Saccharomyces cerevisiae (strain ATCC 204508 / S288c) (Baker's yeast): GRE3 (P38715)
- Scheffersomyces shehatae (Yeast) (Candida shehatae): XYL1 (Q9P430)
- Scheffersomyces stipitis (strain ATCC 58785 / CBS 6054 / NBRC 10063 / NRRL Y-11545) (Yeast) (Pichia stipitis): XYL1 (P31867)
- Trichoderma reesei (Filamentous fungus) (Hypocrea jecorina): xyl1 (Q876L8)
